# iolRS

Organism: Bacillus subtilis 168
Source: DBTBS 4.1

Genes
Genes Synonyms Direction Genome position Function COG ID
iolR
+ 4084799..4085554 COG1349KG
iolS yxbF + 4085608..4086540 COG0667C

Operon evidence: Northern blotting (2.0 kb transcript); S1 nuclease mapping of the 3' end (transcription ends in the CTGT region just in front of the T-stretch)
Reference: Yoshida KI, et al. (1997)

Promoters

Binding factor Regulation Location Absolute position Binding seq.(cis-element) Experimental evidence
IolR Negative -94:-43 4084676..4084727 AGAAGGCCGTCCAATCTTGCAAAAGATATACACCGATGTTATCATTTTTAAG Yoshida KI, et al. (1997): DB DP HB
IolR Negative -40:-19 4084730..4084751 ACTATTGATTAACTTTTGGTTT Yoshida KI, et al. (1999): GS FT
SigA Promoter -39:+5 4084731..4084774 CTATTGATTAACTTTTGGTTTTTATTATATATTTATGTTACGTA Yoshida KI, et al. (1997): PE

Terminator

Terminator sequence Absolute position Position from stop codon Free energy [kcal/mol] Downstream of
GAAAACAGCCTTCTCCAATGGAGAAGGCTGTTTTTTTGTGCGATA
     >>>>>>>>>>>   <<<<<<<<<<<
4086549..4086573
9..33
-21.5
iolS
